A biosynthetic gene cluster
Organism: Aeromonas piscicola (NCBI taxon 600645)
Biosynthetic class: saccharide
Locus: EU296247.1
Annotation: completeness unknown, quality questionable.

Genes, in cluster order
waaA (ACA14480.1; 421 aa, - strand): WaaA. predicted role: biosynthetic, additional; domains Glycos_transf_1
wahF (ACA14481.1; 384 aa, - strand): WahF. predicted role: biosynthetic, additional; domains Glyco_transf_9
waaE (ACA14482.1; 262 aa, + strand): WaaE. predicted role: biosynthetic, additional; domains Glycos_transf_2
waaF (ACA14483.1; 347 aa, - strand): WaaF. predicted role: biosynthetic, additional; domains Glyco_transf_9
coaD (ACA14484.1; 215 aa, + strand): CoaD. predicted role: biosynthetic, additional; domains CTP_transf_like

References: PMID 18310345

This cluster makes lipopolysaccharide (MIBiG BGC0000779).

Compounds
lipopolysaccharide